Curated chemical-gene interactions, Comparative Toxicogenomics Database (part 2 of 2)
Organism: Homo sapiens

- Acetylcysteine inhibits the reaction [the compound results in increased phosphorylation of RELA protein] (PMID 35190838)
- the compound promotes the reaction [Niclosamide results in decreased expression of RELA protein] (PMID 27492973)
- Niclosamide promotes the reaction [the compound results in decreased expression of RELA protein] (PMID 27492973)
- pyrrolidine dithiocarbamic acid inhibits the reaction [the compound results in increased phosphorylation of RELA protein] (PMID 35190838)
- [Mycophenolic Acid co-treated with the compound] results in decreased phosphorylation of RPS6 protein (PMID 15604220)
- the compound inhibits the reaction [SLC16A2 protein results in increased uptake of Triiodothyronine] (PMID 28119167)
- the compound inhibits the reaction [SLC22A2 protein results in increased uptake of 4-(4-dimethylaminostyryl)-1-methylpyridinium] (PMID 21599003)
- [Mycophenolic Acid co-treated with the compound] results in decreased phosphorylation of STAT5A protein (PMID 15604220)
- the compound inhibits the reaction [Lipopolysaccharides results in increased secretion of TNF protein] (PMID 17684099)
- [tetraarsenic tetrasulfide co-treated with the compound] results in decreased expression of TNFRSF1B mRNA (PMID 19208803)
- [Clotrimazole co-treated with the compound] results in increased secretion of VEGFA protein (PMID 25863232)
- [NVP ADW742 co-treated with the compound] results in decreased secretion of VEGFA protein (PMID 16740780)

Effects on cell and tissue processes:
- the compound results in increased activation of cysteine-type endopeptidase activity involved in apoptotic process, in Hepatocytes, Cells, Cultured (PMID 29655783)
- [the compound affects regulation of protein serine/threonine kinase activity] which affects AMP-activated protein kinase activity, in Myeloid Progenitor Cells, Cell Line, Tumor (PMID 33070465)
- [3-methyladenine results in increased susceptibility to the compound] which results in increased apoptotic process, in K562 Cells (PMID 29890129)
- [BIX 01294 results in increased susceptibility to the compound] which results in increased apoptotic process, in K562 Cells (PMID 25079219)
- [Chloroquine results in increased susceptibility to the compound] which results in increased apoptotic process, in K562 Cells (PMID 29890129)
- the compound affects the reaction [Cytarabine results in increased apoptotic process], in Bone Marrow, Leukocytes, Mononuclear, Cells, Cultured (PMID 15815728)
- [the compound co-treated with alvocidib] results in increased apoptotic process, in Blood, Cell Line, Tumor (PMID 12231544)
- [the compound co-treated with alvocidib] results in increased apoptotic process, in K562 Cells (PMID 12231544)
- the compound inhibits the reaction [Razoxane results in increased apoptotic process], in Myeloid Progenitor Cells, Cell Line, Tumor (PMID 11179439)
- the compound promotes the reaction [ON 01910 results in decreased apoptotic process], in K562 Cells (PMID 26008977)
- the compound promotes the reaction [ovatodiolide results in increased apoptotic process], in K562 Cells (PMID 38000454)
- the compound promotes the reaction [ovatodiolide results in increased apoptotic process], in Basophils, Cell Line, Tumor (PMID 38000454)
- the compound promotes the reaction [TNF protein results in increased apoptotic process], in Bone Marrow, Leukocytes, Mononuclear, Cells, Cultured (PMID 15815728)
- the compound results in decreased apoptotic process, in K562 Cells (PMID 26008977)
- the compound results in increased apoptotic process, in Gastrointestinal Tract, Stromal Cells (PMID 20028860)
- the compound results in increased apoptotic process, in K562 Cells (PMID 12446442)
- the compound results in increased apoptotic process, in Eosinophils, Cell Line, Tumor (PMID 17915318)
- the compound results in increased apoptotic process, in Bone Marrow, Leukocytes, Mononuclear, Cells, Cultured (PMID 15815728)
- the compound results in increased apoptotic process, in Hep G2 Cells (PMID 35182693, 35190838)
- [Mycophenolic Acid co-treated with the compound] results in increased apoptotic process, in Kidney, Epithelial Cells, Cell Line (PMID 15604220)
- ON 01910 promotes the reaction [the compound results in decreased apoptotic process], in K562 Cells (PMID 26008977)
- [PLK1 mutant form results in increased susceptibility to the compound] which results in increased apoptotic process, in K562 Cells (PMID 26008977)
- Tretinoin promotes the reaction [the compound results in increased apoptotic process], in Eosinophils, Cell Line, Tumor (PMID 17915318)
- [Vorinostat co-treated with the compound] results in increased apoptotic process, in K562 Cells (PMID 12446442)
- Vorinostat promotes the reaction [the compound results in increased apoptotic process], in K562 Cells (PMID 12446442)
- [the compound co-treated with Clotrimazole] results in decreased ATP biosynthetic process, in Breast, Cell Line, Tumor (PMID 25863232)
- the compound results in decreased ATP biosynthetic process, in Breast, Cell Line, Tumor (PMID 25863232)
- the compound results in decreased ATP biosynthetic process, in Hepatocytes, Cells, Cultured (PMID 29655783)
- the compound results in increased ATP metabolic process, in Myeloid Progenitor Cells, Cell Line, Tumor (PMID 33070465)
- [the compound results in increased ATP metabolic process] which results in decreased abundance of Adenosine Triphosphate, in Myeloid Progenitor Cells, Cell Line, Tumor (PMID 33070465)
- the compound results in increased autophagosome assembly, in Hep G2 Cells, Autophagosomes (PMID 35182693)
- [3-methyladenine results in increased susceptibility to the compound] which results in increased autophagy, in K562 Cells (PMID 29890129)
- [Chloroquine results in increased susceptibility to the compound] which results in increased autophagy, in K562 Cells (PMID 29890129)
- [the compound co-treated with Chloroquine] results in increased autophagy, in K562 Cells (PMID 23211037)
- the compound affects cell cycle, in T-Lymphocytes (PMID 18190601)
- BIX 01294 promotes the reaction [the compound results in increased cell death], in K562 Cells (PMID 25079219)
- Chloroquine promotes the reaction [the compound results in increased cell death], in K562 Cells (PMID 18823378)
- the compound promotes the reaction [Arsenic Trioxide results in increased cell death], in K562 Cells (PMID 15555283)
- the compound results in increased cell death, in K562 Cells (PMID 18823378, 25079219, 26456889)
- the compound results in increased cell death, in Blood, Cell Line, Tumor (PMID 26456889, 27099147)
- phenethyl isothiocyanate promotes the reaction [the compound results in increased cell death], in K562 Cells (PMID 26456889)
- phenethyl isothiocyanate promotes the reaction [the compound results in increased cell death], in Blood, Cell Line, Tumor (PMID 26456889)
- [3-methyladenine results in increased susceptibility to the compound] which results in decreased cell growth, in K562 Cells (PMID 29890129)
- [Chloroquine results in increased susceptibility to the compound] which results in decreased cell growth, in K562 Cells (PMID 29890129)
- the compound results in decreased cell growth, in K562 Cells (PMID 29890129)
- MIR199B mRNA promotes the reaction [the compound results in decreased cell growth], in K562 Cells (PMID 29890129)
- [MIR199B mRNA results in increased susceptibility to the compound] which results in decreased cell growth, in K562 Cells (PMID 29890129)
- WNT2 protein inhibits the reaction [the compound results in decreased cell growth], in K562 Cells (PMID 29890129)
- the compound inhibits the reaction [[PDGFA protein co-treated with PDGFB protein co-treated with EGF protein] affects cell migration], in Lung, Fibroblasts, Cells, Cultured (PMID 17849262)
- the compound inhibits the reaction [[PDGFA protein co-treated with PDGFB protein co-treated with EGF protein] affects cell migration], in Lung, Fibroblasts, Cell Line (PMID 17849262)
- Arsenic Trioxide promotes the reaction [the compound results in decreased cell population proliferation], in K562 Cells (PMID 12135670)
- Arsenic Trioxide promotes the reaction [the compound results in decreased cell population proliferation], in Bone Marrow, Leukocytes, Mononuclear, Cells, Cultured (PMID 12135670)
- BIX 01294 promotes the reaction [the compound results in decreased cell population proliferation], in K562 Cells (PMID 25079219)
- Clotrimazole promotes the reaction [the compound results in decreased cell population proliferation], in Hep G2 Cells (PMID 25863232)
- Clotrimazole promotes the reaction [the compound results in decreased cell population proliferation], in Breast, Cell Line, Tumor (PMID 25863232)
- [the compound co-treated with afimoxifene] results in increased cell population proliferation, in MCF-7 Cells (PMID 34890638)
- the compound promotes the reaction [Arsenic Trioxide results in decreased cell population proliferation], in Bone Marrow, Leukocytes, Mononuclear, Cells, Cultured (PMID 15815728)
- the compound promotes the reaction [Arsenic Trioxide results in decreased cell population proliferation], in K562 Cells (PMID 12135670)
- the compound promotes the reaction [Clotrimazole results in decreased cell population proliferation], in Hep G2 Cells (PMID 25863232)
- the compound promotes the reaction [Clotrimazole results in decreased cell population proliferation], in Breast, Cell Line, Tumor (PMID 25863232)
- the compound promotes the reaction [Cytarabine results in decreased cell population proliferation], in Bone Marrow, Leukocytes, Mononuclear, Cells, Cultured (PMID 15815728)
- the compound promotes the reaction [Decitabine results in decreased cell population proliferation], in K562 Cells (PMID 12933582)
- the compound promotes the reaction [(+)-JQ1 compound results in decreased cell population proliferation], in Blood, Cell Line, Tumor (PMID 24435449)
- the compound promotes the reaction [ON 01910 results in decreased cell population proliferation], in K562 Cells (PMID 26008977)
- the compound promotes the reaction [ON 01910 results in decreased cell population proliferation], in Blood, Tumor Cells, Cultured (PMID 26008977)
- the compound promotes the reaction [TNFSF10 protein results in decreased cell population proliferation], in Bone Marrow, Leukocytes, Mononuclear, Cells, Cultured (PMID 15815728)
- the compound results in decreased cell population proliferation, in Lung, Fibroblasts (PMID 20579391)
- the compound results in decreased cell population proliferation, in T-Lymphocytes (PMID 18190601)
- the compound results in decreased cell population proliferation, in K562 Cells (PMID 12135670, 25079219, 26008977)
- the compound results in decreased cell population proliferation, in Megakaryocyte Progenitor Cells, Cell Line, Tumor (PMID 12135670)
- the compound results in decreased cell population proliferation, in Bone Marrow, Leukocytes, Mononuclear, Cells, Cultured (PMID 12135670)
- the compound results in decreased cell population proliferation, in Hep G2 Cells (PMID 25863232)
- the compound results in decreased cell population proliferation, in Breast, Cell Line, Tumor (PMID 25863232)
- the compound results in decreased cell population proliferation, in Blood, Tumor Cells, Cultured (PMID 26008977)
- the compound results in increased cell population proliferation, in MCF-7 Cells (PMID 34890638)
- ON 01910 promotes the reaction [the compound results in decreased cell population proliferation], in K562 Cells (PMID 26008977)
- ON 01910 promotes the reaction [the compound results in decreased cell population proliferation], in Blood, Tumor Cells, Cultured (PMID 26008977)
- [PLK1 mutant form results in increased susceptibility to the compound] which results in decreased cell population proliferation, in K562 Cells (PMID 26008977)
- Daunorubicin promotes the reaction [the compound results in decreased cellular metabolic process], in K562 Cells (PMID 34963561)
- the compound promotes the reaction [Daunorubicin results in decreased cellular metabolic process], in K562 Cells (PMID 34963561)
- the compound results in decreased cellular metabolic process, in K562 Cells (PMID 32305283, 34963561)
- the compound results in decreased cellular metabolic process, in Hep G2 Cells (PMID 35182693, 35190838)
- NLRP3 protein affects the reaction [the compound results in decreased cellular metabolic process], in Hep G2 Cells (PMID 35190838)
- Acetylcysteine inhibits the reaction [[the compound results in increased detection of oxidative stress] which results in decreased abundance of Glutathione], in Hep G2 Cells (PMID 35190838)
- Acetylcysteine inhibits the reaction [[the compound results in increased detection of oxidative stress] which results in increased abundance of Reactive Oxygen Species], in Hep G2 Cells (PMID 35190838)
- Acetylcysteine inhibits the reaction [[the compound results in increased detection of oxidative stress] which results in increased mitochondrial depolarization], in Hep G2 Cells, Mitochondria (PMID 35190838)
- the compound results in increased detection of oxidative stress, in Hep G2 Cells (PMID 35190838)
- [the compound results in increased detection of oxidative stress] which results in decreased abundance of Glutathione, in Hep G2 Cells (PMID 35190838)
- [the compound results in increased detection of oxidative stress] which results in increased abundance of Reactive Oxygen Species, in Hep G2 Cells (PMID 35190838)
- [the compound results in increased detection of oxidative stress] which results in increased mitochondrial depolarization, in Hep G2 Cells, Mitochondria (PMID 35190838)
- Clotrimazole promotes the reaction [the compound results in decreased glucose metabolic process], in Breast, Cell Line, Tumor (PMID 25863232)
- the compound promotes the reaction [Clotrimazole results in decreased glucose metabolic process], in Breast, Cell Line, Tumor (PMID 25863232)
- the compound results in decreased glucose metabolic process, in Breast, Cell Line, Tumor (PMID 25863232)
- Acetylcysteine inhibits the reaction [[the compound affects glutathione metabolic process] which results in decreased abundance of Glutathione], in Hep G2 Cells (PMID 35190838)
- the compound affects glutathione metabolic process, in Hep G2 Cells (PMID 35190838)
- [the compound affects glutathione metabolic process] which results in decreased abundance of Glutathione, in Hep G2 Cells (PMID 35190838)
- Rifampin promotes the reaction [[the compound affects glutathione metabolic process] which results in decreased abundance of Glutathione], in Hep G2 Cells (PMID 35190838)
- the compound results in increased lysosomal lumen pH elevation, in Hep G2 Cells, Lysosomes (PMID 35182693)
- the compound affects lysosomal protein catabolic process, in Hep G2 Cells, Lysosomes (PMID 35182693)
- [the compound affects lysosomal protein catabolic process] which affects the expression of CTSB protein, in Hep G2 Cells, Lysosomes (PMID 35182693)
- Acetylcysteine inhibits the reaction [the compound results in increased mitochondrial depolarization], in Hep G2 Cells, Mitochondria (PMID 35190838)
- the compound results in increased mitochondrial depolarization, in Hep G2 Cells, Mitochondria (PMID 35190838)
- the compound results in increased necrotic cell death, in Hep G2 Cells (PMID 35182693)
- [Benzoates analog results in increased susceptibility to the compound] which results in increased negative regulation of cell population proliferation, in Myeloid Cells, Cell Line, Tumor (PMID 29472718)
- the compound results in increased negative regulation of cell population proliferation, in Brain, Pericytes (PMID 35443205)
- the compound results in increased negative regulation of glucose import, in Myeloid Progenitor Cells, Cell Line, Tumor (PMID 33070465)
- BIX 01294 promotes the reaction [the compound affects negative regulation of mitotic cell cycle], in K562 Cells (PMID 25079219)
- the compound affects negative regulation of mitotic cell cycle, in K562 Cells (PMID 25079219)
- the compound promotes the reaction [palbociclib results in increased negative regulation of mitotic cell cycle], in Blood, Cell Line, Tumor (PMID 21536647)
- the compound results in increased negative regulation of mitotic cell cycle, in Blood, Cell Line, Tumor (PMID 21536647)
- palbociclib promotes the reaction [the compound results in increased negative regulation of mitotic cell cycle], in Blood, Cell Line, Tumor (PMID 21536647)
- Clotrimazole promotes the reaction [the compound results in increased nitric oxide biosynthetic process], in Breast, Cell Line, Tumor (PMID 25863232)
- the compound promotes the reaction [Clotrimazole results in increased nitric oxide biosynthetic process], in Breast, Cell Line, Tumor (PMID 25863232)
- the compound results in increased nitric oxide biosynthetic process, in Breast, Cell Line, Tumor (PMID 25863232)
- the compound results in decreased plasmacytoid dendritic cell chemotaxis, in Lung, Dendritic Cells (PMID 29720568)
- the compound results in increased positive regulation of cell death, in Brain, Pericytes (PMID 35443205)
- the compound results in decreased positive regulation of cell population proliferation, in Gastrointestinal Tract, Stromal Cells, Cell Line, Tumor (PMID 27793025)
- [platycodin D co-treated with the compound] results in increased positive regulation of cysteine-type endopeptidase activity involved in apoptotic process, in Cell Line, Tumor (PMID 29552859)
- the compound results in decreased positive regulation of protein import into nucleus, in Pluripotent Stem Cells, Cells, Cultured (PMID 24154490)
- the compound affects protein import into nucleus, in Hep G2 Cells (PMID 35182693)
- [the compound affects protein import into nucleus] which results in increased import of TFEB protein, in Hep G2 Cells (PMID 35182693)
- the compound promotes the reaction [Clotrimazole results in decreased pyruvate kinase activity], in Breast, Cell Line, Tumor (PMID 25863232)
- the compound results in decreased pyruvate kinase activity, in Breast, Cell Line, Tumor (PMID 25863232)
- Acetylcysteine inhibits the reaction [[the compound affects reactive oxygen species metabolic process] which results in increased abundance of Reactive Oxygen Species], in Hep G2 Cells (PMID 35190838)
- the compound affects reactive oxygen species metabolic process, in Hep G2 Cells (PMID 35190838)
- the compound affects reactive oxygen species metabolic process, in Liver, Cell Line (PMID 35597499)
- [the compound affects reactive oxygen species metabolic process] which results in increased abundance of Reactive Oxygen Species, in Hep G2 Cells (PMID 35190838)
- [the compound affects reactive oxygen species metabolic process] which results in increased abundance of Reactive Oxygen Species, in Liver, Cell Line (PMID 35597499)
- [the compound co-treated with Ficusin] affects reactive oxygen species metabolic process, in Liver, Cell Line (PMID 35597499)
- [[the compound co-treated with Ficusin] affects reactive oxygen species metabolic process] which results in increased abundance of Reactive Oxygen Species, in Liver, Cell Line (PMID 35597499)
- the compound results in decreased regulation of mitochondrial membrane potential, in Eosinophils, Cell Line, Tumor (PMID 17915318)
- Tretinoin promotes the reaction [the compound results in decreased regulation of mitochondrial membrane potential], in Eosinophils, Cell Line, Tumor (PMID 17915318)
- the compound affects regulation of protein serine/threonine kinase activity, in Myeloid Progenitor Cells, Cell Line, Tumor (PMID 33070465)
- [Arsenic Trioxide affects response to antineoplastic agent] which results in increased susceptibility to the compound, in Myeloid Progenitor Cells, Cell Line, Tumor (PMID 33070465)
- [Sirolimus results in increased response to antineoplastic agent] which results in increased susceptibility to the compound, in Myeloid Progenitor Cells, Cell Line, Tumor (PMID 33070465)
- the compound results in decreased thyroid hormone transport, in Madin Darby Canine Kidney Cells (PMID 28119167)
- the compound results in decreased vitamin D3 metabolic process, in Skin, Keratinocytes, Cell Line (PMID 25501030)
- [the compound results in decreased vitamin D3 metabolic process] which results in decreased chemical synthesis of Calcifediol, in Skin, Keratinocytes, Cell Line (PMID 25501030)
- [the compound results in decreased vitamin D3 metabolic process] which results in decreased chemical synthesis of Calcitriol, in Skin, Keratinocytes, Cell Line (PMID 25501030)

Compound: Imatinib Mesylate (MeSH D000068877)
